KIF3A (kinesin family member 3A)
Signalling relations curated in SPIKE. Organism: Homo sapiens.

Interacts with: NEK1 (Y2H) [PMID 17145710]; PLEKHA5 (Y2H) [PMID 20936779]; DISC1 (Y2H) [PMID 17145710]; GRB2 (Y2H) [PMID 20936779]